Syce3 (MGI:MGI:1922709)
Organism: Mus musculus
Type: Gene Ontology causal activity model

Annotated activities:
- Syce3 acts causally upstream of or within positive regulation of apoptotic process (occurs in testis) [PMID 20407872]
Other statements:
- Syce3 (located in central element (part of spermatocyte)) [PMID 22164254]